SIRT7: innate immunity interactions
Curated in InnateDB. Organism: Homo sapiens.

- APP interacts with SIRT7 (physical association). protein array, PMID 21832049